superoxide radicals degradation

Organism: Arabidopsis thaliana
Source: AraCyc 15.0

Identifier: DETOX1-PWY
Synonyms: removal of superoxide radicals
Pathway class: Reactive Oxygen Specie Degradation
Part of: reactive oxygen species degradation
Linked pathways: hydrogen peroxide -> photorespiration
Evidence: author statement, experimental
References: PMID 11997379, 8819328, 9765550, 9214587, 1731963, 2263641, 16126858, 12232134, 8668130, 7953568

Summary:
General background: All organisms living in an aerobic environment are exposed to reactive oxygen species (ROS) that are formed through metabolic processes and various environmental stresses such as drought, air pollutants, UV light and high light intensities, chilling temperatures and external chemicals [PMID 11997379]. ROS such as superoxide- and hydroxyl radicals as well as hydrogen peroxide can cause significant damage to cell organelles accommodating vital metabolic processes such as photosynthesis and respiration. 

Plants have developed a defense system to face oxidative stress and scavenge oxidative radicals in form of enzymes that can detoxify ROS, such as superoxide dismutase (SOD) and catalase (CAT) (this pathway). Active oxygen species are produced during the beta-oxidation of fatty acids or as a result of photorespiration [PMID 8819328]. Arabidopsis thaliana, a member of the mustard family (oilseed plants) stores energy reserves preliminary as lipids that undergo β-oxidation during germination. As a result of that metabolic process H2O2 is produced which is detoxified by catalase. Superoxide radicals are by-products of any electron chain operating in plant cells which are disposed by superoxide dismutase. As a result ROS can be found in any compartment of the cell and plants have developed small gene families encoding for SOD and CAT that are operating in the various cell compartments [PMID 9765550] [PMID 9214587].

About the pathway: SOD's represent the first line of defense against ROS converting superoxide radicals to hydrogen peroxide and water. SOD's are differentiated with regard to their metal cofactor. There are iron-dependent, manganese-dependent and copper/zinc-dependent SOD's found in plants which differ not only by their metal cofactor but also by their subcellular location. FeSOD's are located in chloroplasts and are regarded as the most ancient SOD group. MnSOD's are found in the mitochondrion and the peroxisome and are structurally very similar to FeSOD's. The last group, the Cu-ZnSOD's operates in chloroplasts, the cytosol and even extracellular space. They are structurally very different from the other two SOD groups because of the different electrical properties of copper in comparison to iron or manganese that caused a major structural change of the protein [PMID 11997379].

To date seven SOD's have been identified Arabidopsis, three of them iron-dependent, three having copper as metal cofactor and one manganese-dependent SOD [PMID 1731963] [PMID 2263641] [PMID 9765550]. It has been demonstrated that a copper-chaperone (AtCCS, At1g12520) is crucial for the activation of all three Cu/Zn-dependent SOD's in Arabdiopsis. The SOD holoenzyme usually constitutes either a homodimer or a homotetramer. However, the exact composition of the SOD's in Arabidopsis is currently not known and remains to be verified (here displayed as polypeptides). 

Catalase is second in the defense line against active oxygen converting hydrogen peroxide into water and oxygen. Three genes encoding subunits of catalase and at least 6 catalase isoenzymes have been identified in Arabidopsis so far [PMID 12232134] [PMID 9214587] [PMID 8819328] [PMID 8668130]. Besides their implication in detoxifying ROS, catalase is thought to play a role in the signal transduction pathway in plants leading to the development of SAR (systemic aquired resistance) [PMID 7953568]. The functional protein of catalase is a tetramer but the question whether it exists as homo- or heterotetramer of the corresponding subunits remains to be investigated.

Steps:
1. 2 superoxide + 2 H+ => hydrogen peroxide + oxygen (EC 1.15.1.1; SUPEROX-DISMUT-RXN)
   enzyme: superoxide dismutase, encoded by AT3G56350.1, AT4G26820.1, AT4G00651.1; evidence: computational
   enzyme: superoxide dismutase (Cu-Zn), encoded by CSD2 (AT2G28190.1); evidence: experimental, PMID 9765550, 10550898, 16126858
   enzyme: superoxide dismutase (Fe), encoded by FSD3 (AT5G23310.1), FSD2 (AT5G51100.1); evidence: experimental, PMID 9765550
   enzyme: superoxide dismutase (Cu-Zn), encoded by CSD3 (AT5G18100.1); evidence: experimental, PMID 9765550, 16126858
   enzyme: superoxide dismutase (Cu-Zn), encoded by CSD1 (AT1G08830.1); evidence: computational, experimental, PMID 1731963, 9765550, 10550898, 16126858
   enzyme: superoxide dismutase (Fe), encoded by FSD1 (AT4G25100.1); evidence: experimental, PMID 2263641, 9765550
   enzyme: superoxide dismutase (Mn), encoded by MSD1 (AT3G10920.1); evidence: experimental, PMID 9765550
2. 2 hydrogen peroxide => 2 H2O + oxygen (EC 1.11.1.21, 1.11.1.6; CATAL-RXN)
   enzyme: catalase, encoded by CAT3 (AT1G20620.1); evidence: experimental, PMID 8668130, 8819328, 9214587
   enzyme: catalase, encoded by AT1G20620.6; evidence: computational
   enzyme: catalase, encoded by CAT1 (AT1G20630.1); evidence: experimental, PMID 8819328, 9214587
   enzyme: catalase, encoded by CAT2 (AT4G35090.1); evidence: computational, experimental, PMID 16669103, 8819328, 12232134, 9214587

Genes (13): AT3G56350, CSD2, FSD3, CSD3, AT4G26820, CSD1, FSD2, FSD1, AT4G00651, MSD1, CAT3, CAT1, CAT2
